# yybP-ykoY - Rhizobiales

Organism: Rhizobiales
Source: RegPrecise 3
Regulator type: RNA regulatory element
Genomes: Xanthobacter autotrophicus Py2 (1 genes); Mesorhizobium sp. BNC1 (1 genes); Bradyrhizobium sp. BTAi1 (1 genes)

Regulated gene orthologs, most conserved first:
- COG1971 (protein of unknown function DUF204): 3 of 3 genomes (Xaut_4096, Meso_4106, BBta_7389)

Regulator family: RF00080
